Arabidopsis thaliana: enzymatic reactions outside pathways, EC 4.6

Source: AraCyc

Reactions:
- FAD => AMP + riboflavin cyclic-4',5'-phosphate (EC 4.6.1.15; RXN-11695)
   enzyme: FAD-AMP lyase (cyclizing), encoded by AT1G48430, AT3G17770
- GTP => 3',5'-cyclic GMP + pyrophosphate (EC 4.6.1.2; GUANYLCYC-RXN)
   enzyme: guanylate cyclase, encoded by AT2G02220, AT5G05930, AT5G06820, AT4G22130, AT5G42440
- a 1-phosphatidyl-1D-myo-inositol => a 1,2-diacyl-sn-glycerol + D-myo-inositol 1,2-cyclic phosphate (EC 4.6.1.13; 3.1.4.10-RXN)
   enzyme: phosphatidylinositol diacylglycerol-lyase, encoded by AT4G34920, AT4G34930, AT4G38690
